Organism: Verminephrobacter eiseniae (strain EF01-2)

Member: Fructose-1,6-bisphosphatase class 1, gene fbp (Veis_1149), UniProt A1WH14, EC 3.1.3.11
  beta-D-fructose 1,6-bisphosphate + H2O = beta-D-fructose 6-phosphate + phosphate [RHEA:11064]
  Cofactors: Mg(2+)
  Location: Cytoplasm
  Evidence for the pathway: by sequence model

Pathway: gluconeogenesis (carbohydrate biosynthesis) in Verminephrobacter eiseniae (strain EF01-2).
